Curated chemical-gene interactions, Comparative Toxicogenomics Database
Organism: Caenorhabditis elegans

The compound results in decreased expression of mRNA:
- abt-1, abu-1, abu-10, abu-11, abu-6, abu-7, abu-8, abu-9, acdh-5, acdh-8, acox-1.5, acs-10, acs-15, acs-18, alg-3, alg-4, amt-1, ant-1.3, asp-8, B0025.5, B0205.10, B0207.1, B0218.7, B0238.9, B0261.6, B0280.11, B0285.t1, B0379.2, B0379.7, basl-1, C01G12.3, C01G6.2, C01G6.3, C01G8.1, C02B10.6, C02B4.8, C02D4.15, C02F5.5, C04F12.7, C04G2.3, C05B5.2, C05C10.5, C05C12.5, C06A1.3, C06A8.6, C08A9.10, C08F8.6, C09B9.2, spe-55, C09D4.3, C09F9.1, C10G11.8, C10G8.4, C12D5.9, C14B9.t2, C14C10.1, C14C11.1, C14C6.2, C14F11.4, C15C6.2, C15H11.1, C15H7.3, C16A11.7, C16C8.18, C17B7.12, C17B7.4, C17F3.1, C17F3.3, C17H12.12, C17H12.8, C18E9.8, C18G1.9, C18H7.4, C24D10.2, C25A8.5, C27B7.6, C27D6.3, C27D8.1, C27D8.2, C28C12.11, C28D4.4, C28D4.7, C29E4.14, C29F3.3, C30G12.2, C30G7.3, C30G7.4, C32E8.4, C33F10.1, C33F10.11, C33F10.12, C33F10.21, C33G8.2, C34D4.3, C34E11.2, C34G6.3, C35B1.4, C35E7.10, C35E7.9, C36E6.8, C36H8.1, C38C3.3, C39B5.5, C39D10.7, C39D10.8, C42C1.9, C44B7.5, C45G9.4, C45G9.9, C46E10.1, C47A4.3, C47E12.11, C48B6.4, C48E7.7, C50F7.3, C53B7.2, C53D6.10, C54D10.3, C54G4.2, C55C3.4, catp-4, cbd-1, cdh-5, cest-28, cey-2, cey-3, cht-3, clc-10, clc-18, clec-117, clec-123, clec-153, clec-3, clec-70, clec-73, clec-79, clec-87, clec-88, cnp-2, col-101, col-106, col-119, col-120, col-122, col-124, col-129, col-135, col-138, col-139, col-140 (PMID 23381935)
- col-142, col-143, col-152, col-176, col-178, col-179, col-181, col-184, col-19, col-20, col-38, col-49, col-60, col-62, col-63, col-7, col-71, col-8, col-80, col-81, col-88, col-95, col-96, comp-1, cpg-1, cpg-2, ctsa-1.2, cyb-2.2, cyc-2.2, cylc-1, cyn-2, gtnt-17, gtnt-18, D1054.10, D1081.12, D1086.10, D1086.11, D1086.17, D1086.6, D1086.7, daf-28, dct-9, ddo-3, dhhc-13, dhs-26, dod-22, dod-23, dod-24, E03H12.5, E03H12.7, E03H4.4, ech-9, egg-1, elo-8, exh-1, F07G6.10, F08H9.2, F09C12.8, F10D2.15, F11G11.4, F12E12.1, F13A7.1, F13A7.7, F16A11.9, F17E9.4, F17E9.5, F21H7.2, F21H7.5, F22B7.t1, F22H10.t1, F23A7.4, F23C8.8, F23D12.11, F25F2.1, F25H5.8, F26B1.8, F26D2.10, F26H11.4, F27C1.1, F27C1.3, F28D1.13, F30A10.12, F30A10.14, F31E8.5, F32B4.2, F32B6.4, F32H2.7, F33D11.2, F34D10.8, F35F10.5, F36A4.4, F36D1.4, F36D3.4, F36H12.10, F36H12.3, F36H12.4, F36H12.5, F36H1.3, F37A4.4, F37A8.1, F38E1.3, F38H4.4, F40E3.5, F40F9.3, F41G3.10, F42A8.1, F42A9.3, F42A9.7, F43C11.3, F43G9.15, F47D12.7, F49C12.15, F52E1.14, F52H3.6, F53B2.5, F53B6.4, F53B6.7, F53C3.1, F53G12.8, F53H4.2, F54C8.1, gtnt-31, F54D1.1, F54F7.3, F55B11.2, F55B11.3, F55B11.5, F55D12.6, F55F8.7, F55G11.2, F56A11.6, F56B3.6, F56D6.13, F56F10.10, F56F4.10, F57C2.4, F58A6.9, F58D2.2, F58E6.5, F58G1.3, F59A1.15, F59A6.4, F59D8.3, fbxo-11.2, fip-2, fipr-10, fipr-5, fipr-8, fipr-9, fis-1 (PMID 23381935)
- folt-2, gfat-2, gipc-1, gipc-2, glb-29, gld-1, gln-2, gln-6, gly-1, gpd-1, gpd-4, gskl-2, gsp-3, gsp-4, H05L14.1, H06I04.5, H12I13.6, H34I24.1, H36N01.3, hrde-1, hrg-11.4, htas-1, idpc-3, idpc-4, idpc-5, idpc-6, idpc-7, idpp-11, idpp-15, irld-8, K01H12.4, K02E11.7, K03H1.12, K03H1.9, K04G2.4, K04H4.5, K05F1.9, K06A1.2, K06A5.2, K07A12.5, K07A1.4, K07A1.5, K07A1.6, K07A3.3, K07B1.4, K07H8.5, K08C9.1, K08C9.2, K08F4.5, K09C6.7, K09C6.8, K09E4.1, K10C2.8, K11D12.13, K11H3.t2, kin-21, kola-3, kreg-1, lab-1, lips-15, M117.4, M28.9, M70.3, mex-1, mex-5, mex-6, mlc-7, mpst-4, mpst-5, mpst-6, msd-1, msd-2, msd-3, msd-4, msp-10, msp-113, msp-142, msp-152, msp-19, msp-3, msp-31, msp-32, msp-33, msp-36, msp-38, msp-40, msp-42, msp-45, msp-49, msp-50, msp-51, msp-52, msp-53, msp-55, msp-56, msp-57, msp-58, msp-59, msp-64, msp-65, msp-71, msp-76, msp-77, msp-78, msp-79, msp-81, msrp-1, msrp-2, msrp-3, msrp-5, msrp-6, myo-2, nas-20, nep-10, nep-13, nep-23, nep-8, nhr-234, nkb-2, nlp-26, nspa-4, nspa-5, nspa-8, nspb-2, nspc-1, nspc-16, nspc-19, nspc-2, nspc-4, nspc-6, nspc-7, nspd-1, nspd-10, nspd-2, nspd-3, nspd-4, nspd-5, nspd-6, nspd-7, nspg-8, nsph-2, nsph-3.1, nsph-3.2, nsph-4.1, nsph-4.2, nssp-49, oac-25, oac-28, papl-1, pck-3 (PMID 23381935)
- perm-2, perm-4, phat-4, phat-7, pqn-2, pqn-31, pqn-54, pqn-63, pqn-74, ptp-5.2, ptp-5.3, puf-3, puf-5, R03C1.1, R03G8.6, R07E5.15, R08A2.2, R09E10.6, R09F10.17, R105.1, R10E4.7, R10E9.2, R155.3, rbm-3.1, rmd-3, rmd-4, rme-2, rnh-1.1, rol-1, rrn-1.1, rrn-1.2, rrn-2.1, scrm-6, scrm-8, sip-1, skpo-1, smz-1, snf-2, snf-4, snf-5, snf-9, spch-1, spch-2, spch-3, spe-11, spe-18, spe-26, spe-58, spe-8, spex-3, spig-20, spn-4, spsp-1, srpr-2.2, ssp-10, ssp-11, ssp-16, ssp-33, ssp-34, ssp-35, ssp-9, ssq-1, ssq-2, ssq-3, ssq-4, sss-1, sss-2, sth-1, stha-3, T01B4.4, T03F6.6, T04A8.13, T04D3.5, T05A7.6, T05D4.5, T05F1.8, T07D3.9, T08B2.12, T08B6.4, T08B6.9, T08G11.2, T08H10.3, T09F5.10, T10E9.4, T12B5.15, T13F2.9, T16A9.5, T16A9.6, T16G1.13, T19C4.17, T19C4.t1, T20D4.12, T20F5.5, T21G5.1, T22B3.3, T22B7.7, T23B3.5, T23F11.2, T23F6.3, T23G11.1, T24A11.5, T25B2.2, T25B9.4, T27A10.8, T27A3.5, T27E7.1, T28B8.4, T28H11.7, tag-10, tag-344, tbh-1, tbx-34, ttbk-2.1, ttbk-2.2, ttbk-4, ttbk-8.1, ttbk-8.2, ttr-14, ttr-34, ubxn-5, ule-1, ule-2, ule-3, ule-4, ule-5, vap-2, vit-1, vit-2, vit-4, vit-5, vit-6, vmo-1, vrp-1, VT23B5.1, W01B6.5, W01B6.6, W01C9.6, W02B12.12, W02D9.7, W03C9.8, W03D2.9, W03D8.5, W03D8.9, W03F11.4, W03F8.6, W08D2.9, W09C3.7, W09D6.4, wht-4, wht-5 (PMID 23381935)
- wht-8, Y105E8A.27, Y106G6A.4, Y106G6G.4, Y106G6H.13, Y113G7C.1, Y116A8C.23, Y11D7A.3, Y18H1A.t1, Y1A5A.1, Y26D4A.24, Y37D8A.19, Y37F4.5, Y38C1AA.7, Y38E10A.17, Y38F2AL.11, Y39A1A.2, Y39B6A.1, Y39B6A.30, Y39F10C.1, Y39G10AR.16, Y40H4A.2, Y40H7A.10, Y43F4A.6, Y43F8A.2, Y43F8C.5, Y43F8C.9, Y45F10C.4, Y47D3A.13, Y47D3A.31, Y47D7A.15, Y47G6A.15, Y47G6A.33, Y48B6A.5, Y49E10.10, Y49E10.29, Y49F6B.8, Y51H7C.1, Y51H7C.13, Y53F4B.11, Y54E2A.7, Y54G2A.10, Y54G2A.13, Y57G11A.2, Y57G11B.5, Y57G11C.1130, Y57G11C.52, Y57G11C.8, Y57G7A.6, Y59E9AR.1, Y59E9AR.7, Y59H11AM.1, Y62H9A.3, Y62H9A.4, Y65B4A.9, Y66A7A.9, Y66D12A.11, Y69A2AR.14, Y69A2AR.19, Y69A2AR.23, Y69E1A.1, Y6E2A.10, Y71F9AM.8, Y71G12B.18, Y71G12B.27, Y71G12B.3, Y73B3A.24, Y73F8A.20, Y75B8A.23, Y76B12C.4, Y95B8A.16, ZC373.2, ZC434.8, ZC477.7, ZK1010.5, ZK105.1, ZK1225.4, ZK1251.5, ZK354.2, ZK354.3, ZK354.6, ZK354.8, ZK512.7, ZK512.8, ZK546.3, ZK546.7, ZK596.2, ZK616.8, ZK792.4, ZK795.2, ZK813.1, ZK813.2, ZK813.3, ZK813.7, ZK858.8, ZK892.3, ZK938.1, ZK945.7 (PMID 23381935)

The compound results in increased expression of mRNA:
- acd-1, acdh-6, acl-14, acly-1, acox-3, acs-17, acs-20, acs-7, adh-1, adt-1, agmo-1, argk-1, asm-3, B0238.18, B0272.4, bah-1, bed-3, bgnt-1.3, bgnt-1.8, bigr-1, bus-19, bus-24, bus-28, bus-5, bus-8B, C01B10.11, C02F4.4, C04F1.1, C06B3.6, C06B8.t2, C06E7.4, C06G1.1, C08D8.3, C08F11.13, C08G5.7, C14H10.2, C16C8.21, C16D9.12, C17E7.9, C25F9.11, C26B9.3, C27A7.2, C28H8.5, C29F7.2, C30F8.3, C33F10.17, gtnt-13, C34C6.3, C35B1.8, C40H1.8, C50B6.7, C50D2.1, C52A10.4, C54D10.16, catp-3, cdr-1, cdr-4, ced-11, cest-1.1, cest-12, cest-27, cest-35.1, cest-35.2, che-14, ckb-4, clec-206, clec-266, clec-61, cnc-3, col-111, col-131, col-156, col-172, col-173, col-41, col-54, col-65, col-90, cpr-1, cpt-1, ctl-1, ctl-3, cyp-13A12, cyp-13B1, cyp-25A1, cyp-25A2, cyp-29A2, cyp-33B1, cyp-35A3, cyp-35A5, cyp-35C1, cyp-36A1, gtnt-16, D2063.1, D2092.8, daf-22, dhp-1, dhrs-4, dhs-18, dhs-19, dhs-2, dhs-20, dod-3, dpf-1, dpy-1, dpy-2, dyf-4, E03E2.t2, E03H4.8, ech-8, egc-3, endu-2, exp-2, F01D5.10, F01D5.6, F01G10.10, F07C6.5, F07H5.4, F08G5.14, F09C8.1, F10D11.6, F10D2.10, F10D2.8, dbd-5, F15B9.8, F15D4.5, F15E6.10, F17B5.1, F18A11.2, bah-2, F21C10.11, gtnt-22, F22H10.9, F23H12.5, F25E5.8, F26F12.3, F32H2.11, F33D4.6, F35D2.1, F35E8.1, F35E8.18, F38E11.11, F41C3.2, F42A10.6, F42D1.6, F43G9.18, F44A6.5, F44F1.4, F45D11.14, F45D11.15 (PMID 23381935)
- F45D11.16, F45D3.3, F45D3.4, F46C8.8, F47B8.10, F47B8.2, F48D6.4, F49C12.1, F49C12.2, F49C12.3, F49C12.4, gtnt-30, F49C12.7, F49D11.6, F49E12.12, F52F10.2, F53B1.2, F53B2.8, F53E10.1, F54B8.4, gtnt-32, F55H12.2, F58A6.1, F59A6.11, far-3, fat-5, fbxa-105, fbxc-58, fkh-9, fmo-2, fmo-4, fmo-5, gei-13, gem-4, glb-1, glf-1, grd-14, grh-1, grl-10, grl-15, gst-33, gst-4, gst-5, gst-7, gstk-1, H10E21.4, H23N18.5, hacd-1, hrg-1, hrg-7, hsp-16.41, imp-3, ins-30, irg-1, irg-4, irg-5, K01A2.5, K01A6.7, K02A6.3, K02E11.10, K05B2.4, K05C4.9, K06A4.13, K06C4.20, K07H8.8, K08B12.1, K08C7.4, K08E7.5, lfor-2, lgc-21, lgc-22, lin-12, lipl-1, lipl-2, lipl-5, lips-10, lips-3, lips-7, lon-8, lonp-2, ltd-1, M60.7, mab-7, mam-2, mam-3, maoc-1, math-3, mboa-1, mec-1, mecr-2, mlt-8, mlt-9, msa-1, mtl-1, mup-4, nas-29, nas-36, nas-7, nep-1, nep-16, nhr-11, nhr-113, nhr-12, nhr-161, nhr-205, nhr-21, nhr-25, nhr-264, nhr-267, nhr-62, nhr-73, nnt-1, nstp-8, oac-1, oac-10, oac-14, oac-29, oac-46, ocr-1, odc-1, ogt-1, osr-1, pals-23, pals-37, parg-2, pgp-1, pgp-12, pgp-5, pgp-6, pgp-7, pho-9, pps-1, pqm-1, prx-11, pst-1, ptc-3, ptr-1, ptr-11, ptr-14, ptr-15, ptr-16, ptr-18, ptr-22, ptr-6, pud-1.1, pud-1.2, pud-2.1, pud-2.2, pud-3, pud-4 (PMID 23381935)
- R02E4.3, R04B3.1, R04B3.3, R05A10.4, R05H10.1, R07E5.4, R09E12.9, R11F4.1, R74.2, rml-3, rncs-1, rol-6, sdz-24, sem-2, semo-1, skpo-2, spp-13, sqt-1, sqt-2, srlf-34, sru-40, srw-86, srxa-3, sups-1, swt-6, T01D1.3, T01D1.4, T03G6.1, T05H4.8, T06D8.10, T06H11.t1, T07G12.3, T10B5.8, T16G1.6, T17H7.7, T19B10.2, T19B10.5, T19C3.3, T22B7.3, T24D3.2, T26C5.2, tag-297, tba-8, tmem-135, trx-3, tts-1, tts-2, twk-11, txt-4, ugt-1, ugt-16, ugt-33, ugt-35, ugt-37, ugt-41, ugt-5, ugt-51, ugt-8, ugt-9, W01A11.1, W03F9.4, wrt-1, Y105E8A.42, Y25C1A.13, Y32G9B.1, Y34B4A.10, Y38A10A.2, Y38C1AB.1, Y38C1AB.5, Y40C5A.19, Y40C5A.22, Y42G9A.8, Y48E1B.8, Y51H4A.t2, Y52B11B.1, dbd-9, Y53F4B.27, Y53G8B.2, Y58A7A.1, Y58A7A.3, Y58A7A.4, Y62E10A.13, Y62E10A.19, Y65B4BL.6, Y65B4BR.1, Y69A2AR.44, Y73B3A.28, Y73C8B.1, Y87G2A.2, Y9C9A.16, ZC434.3, ZC443.3, ZC455.14, ZK1025.2, ZK1025.3, gtnt-53, ZK1025.5, ZK1025.8, ZK1067.10, ZK154.1, gtnt-54, ZK550.6, gtnt-58, ZK897.2, ZK897.4, zmp-6 (PMID 23381935)
- cyp-35B1, cyp-35B2 (PMID 11697852)
- exc-4, exl-1 (PMID 22239914)

Interactions in context:
- ADH-1 protein affects the metabolism of the compound (PMID 22486589)
- ADH-1 protein affects the susceptibility to the compound (PMID 22486589)
- ALH-13 protein affects the metabolism of the compound (PMID 22486589)
- ALH-13 protein affects the susceptibility to the compound (PMID 22486589)
- ALH-6 protein affects the metabolism of the compound (PMID 22486589)
- ALH-6 protein affects the susceptibility to the compound (PMID 22486589)
- CTBP-1 gene affects the susceptibility to the compound (PMID 22574115)
- EXC-4 protein affects the susceptibility to the compound (PMID 22239914)
- EXL-1 protein affects the susceptibility to the compound (PMID 22239914)
- LIPS-7 gene affects the susceptibility to the compound (PMID 22574115)
- [LIPS-7 protein affects the abundance of Triglycerides] which affects the susceptibility to the compound (PMID 22574115)
- NPR-1 gene affects the susceptibility to the compound (PMID 22574115)
- PAG-3 gene affects the susceptibility to the compound (PMID 22574115)
- RAB-3 gene mutant form results in decreased susceptibility to the compound (PMID 21945072)
- SIR-2.1 gene affects the susceptibility to the compound (PMID 22574115)
- SLO-1 gene affects the susceptibility to the compound (PMID 22574115)
- SLO-1 gene mutant form results in decreased susceptibility to the compound (PMID 21945072)
- SWSN-7 protein affects the susceptibility to the compound (PMID 25713357)
- SWSN-9 protein affects the susceptibility to the compound (PMID 25713357)
- UNC-64 gene mutant form results in decreased susceptibility to the compound (PMID 21945072)
- UNC-79 gene mutant form results in increased susceptibility to the compound (PMID 21945072)

Effects on cell and tissue processes:
- [ADH-1 protein affects the metabolism of the compound] which affects behavioral response to ethanol (PMID 22486589)
- [ALH-13 protein affects the metabolism of the compound] which affects behavioral response to ethanol (PMID 22486589)
- [ALH-6 protein affects the metabolism of the compound] which affects behavioral response to ethanol (PMID 22486589)
- the compound inhibits the reaction [[CAT-2 protein results in increased susceptibility to Lead] which results in decreased locomotion involved in locomotory behavior], in Body Regions (PMID 35724878)
- the compound results in decreased locomotion involved in locomotory behavior, in Body Regions (PMID 35724878)
- [ADH-1 protein affects the metabolism of the compound] which affects locomotory behavior (PMID 22486589)
- [ALH-13 protein affects the metabolism of the compound] which affects locomotory behavior (PMID 22486589)
- [ALH-6 protein affects the metabolism of the compound] which affects locomotory behavior (PMID 22486589)
- the compound affects locomotory behavior (PMID 22486589)

Compound: Ethanol (MeSH D000431)
